Curated chemical-gene interactions, Comparative Toxicogenomics Database
Organism: Oryctolagus cuniculus

Interactions in context:
- the compound inhibits the reaction [Estradiol binds to ESR1 protein] (PMID 9171990)

Compound: nonylphenol (MeSH C025256)
